# streptomycin 3"-kinase
KEGG ortholog K10673
Symbol: strA
EC: 2.7.1.87

Functional classification:
- KEGG Orthology (KO) > Brite Hierarchies > Protein families: signaling and cellular processes > Antimicrobial resistance genes
- Enzymes > 2. Transferases > 2.7  Transferring phosphorus-containing groups > 2.7.1  Phosphotransferases with an alcohol group as acceptor > 2.7.1.87  streptomycin 3''-kinase
- Antimicrobial resistance genes > Gene variants > Aminoglycoside resistance genes > O-Phosphotransferases
- Antimicrobial resistance: KEGG signatures [br01600.html] > Signature KOs for antimicrobial resistance

Cross-references:
- GO: 0050299

References:
- Sundin GW and Bender CL. Dissemination of the strA-strB streptomycin-resistance genes among commensal and pathogenic bacteria from humans, animals, and plants. Mol Ecol 5:133-43 (1996) PMID:9147689
